DLGAP5: pathway-derived functional interactions
Reactome functional interaction network. Organism: Homo sapiens.

- DLGAP5 is acted on by [activation] AURKA.